iEC1364_W: Other Amino Acid Metabolism
Organism: Escherichia coli W
1 reaction and 1 gene.
The model file names no subsystems; reactions are grouped by the subsystem or pathway that their identifiers have in BiGG, VMH, KEGG or MetaCyc, so a group may be only a fragment of its pathway.

1. Choline dehydrogenase, EC 1.1.1.1
   Choline + NAD+ -> Betaine aldehyde + H+ + NADH  (cytosol)
   Genes: betA [ECW_m0385]
   Rhea 33054, 33052; KEGG R08557; MetaNetX MNXR96697